HES5
Organism: Homo sapiens
Identifier: Q5TA89
Protein name: Transcription factor HES-5

Regulation collected from pathway and interaction resources:
1. ATOH1 (Transcription factor ATOH1) activates HES5 [SPIKE; PMID 14757642, 15358736]
2. NOTCH1 (Neurogenic locus notch homolog protein 1) activates HES5 [SPIKE; PMID 16283144, 17537801]
3. NOTCH1+RBPJ complex activates HES5 [SPIKE; PMID 10637481, 20972443]
4. AKT1 (RAC-alpha serine/threonine-protein kinase) acts on HES5 [PhosphoSite; PMID 32055024]
5. JAK2 (Tyrosine-protein kinase JAK2) acts on HES5 [HPRD, NetPath, PhosphoPoint, SPIKE, Wang; PMID 15156153]
6. Signalling regulators without a cited paper, each activates HES5: MTOR, RBPJL [Wang]
7. Signalling regulators without a cited paper, each inhibits (majority of sources) or activates HES5: RBPJ [SPIKE, Wang]
8. RBPJ (Recombining binding protein suppressor of hairless) induces transcription of HES5 [ExTRI, HOCOMOCO, KEGG, TFactS, DoRothEA confidence C; PMID 10205173, 10520600, 11866432, 17611704]
9. ASCL1 (Achaete-scute homolog 1) induces transcription of HES5 [ExTRI, GEREDB, Pavlidis2021; PMID 10804175, 19191219, 22714260]
10. NOTCH1 (Neurogenic locus notch homolog protein 1) induces transcription of HES5 [Pavlidis2021, TFactS; PMID 10205173, 10520600, 11741889]
11. SOX2 (Transcription factor SOX-2) induces transcription of HES5 [Pavlidis2021; PMID 21532573, 29352015]
12. ETV1 (ETS translocation variant 1) represses transcription of HES5 [Pavlidis2021; PMID 22735158]
13. FEZF1 (Fez family zinc finger protein 1) represses transcription of HES5 [Pavlidis2021; PMID 20431123]
14. FEZF2 (Fez family zinc finger protein 2) represses transcription of HES5 [ExTRI, Pavlidis2021; PMID 20431123]
15. SIRT1 (NAD-dependent protein deacetylase sirtuin-1) induces transcription of HES5 [IntAct; PMID 25490446]
16. SMARCA4 (SWI/SNF-related matrix-associated actin-dependent regulator of chromatin subfamily A member 4) regulates transcription of HES5 [PAZAR; PMID 19505939]
17. Phosphorylation at Ser34 by AKT1 [PhosphoSite]
18. Phosphorylation at Ser35 by AKT1 [PhosphoSite]
19. Binding partners, no direction known: PLSCR1 [Cui2007, Wang]; STAT3 [Cui2007, HPRD, NetPath, SPIKE, Wang; PMID 15156153]

Intercellular roles and location: intracellular
NetPath pathways: Notch